A drug

## Properties
- Formula: C30H42N8O3. CH4SO3
- Exact mass: 658.3261
- Mol weight: 658.81

## Efficacy
- Antineoplastic, Receptor tyrosine kinase inhibitor

## Targets
- EGFR

## Class
- Antineoplastic
- DG01918  Tyrosine kinase inhibitor
- DG01917  Receptor tyrosine kinase inhibitor

Name of this drug: Naquotinib mesylate (USAN)
KEGG drug D10886
Also called: Naquotinib mesilate (JAN)

## Classification
- Drug groups > Antineoplastic > DG01918  Tyrosine kinase inhibitor > DG01917  Receptor tyrosine kinase inhibitor > DG03112  Naquotinib
- Target-based classification of drugs > Protein kinases > Receptor tyrosine kinases (RTK) > EGFR family > EGFR

## Comment
- Chemical structure group: DG03112

## Cross-references
- CAS: 1448237-05-5
- PubChem: 336445204
